A compound

## Properties
  Formula: C7H13NO2
  Exact mass: 143.0946
  Mol weight: 143.18

## Reactions
  this compound <=> D-Proline betaine (R11631, EC 5.1.1.22)
  this compound + NADH + H+ + Oxygen <=> N-Methyl-L-proline + Formaldehyde + NAD+ + H2O (R12511, EC 1.14.13.247)
  this compound + NADPH + H+ + Oxygen <=> N-Methyl-L-proline + Formaldehyde + NADP+ + H2O (R12512, EC 1.14.13.247)
  this compound + Co(I) corrinoid protein <=> Methyl-Co(III) corrinoid protein + N-Methyl-L-proline (R13185, EC 2.1.1.388)

## Classification
  Phytochemical compounds > Alkaloids > Alkaloids derived from ornithine > Pyrrolidine alkaloids

This compound is Stachydrine.
KEGG compound C10172
Also called: Proline betaine; L-Proline betaine

## Cross-references
  CAS: 471-87-4
  PubChem: 12358
  KNApSAcK: C00002074
  PDB-CCD: PBE[PDBj]
  NIKKAJI: J5.947A
